Reaction: hexadecanoate + H(+) + O2 + NADPH = 16-hydroxyhexadecanoate + NADP(+) + H2O
Mass and charge balanced.
Compounds:
- hexadecanoate (MNXM108; chebi:7896), C16H31O2, charge -1, SMILES CCCCCCCCCCCCCCCC(=O)[O-]
- H(+) (MNXM1; mnx:PROTON), H, charge 1, SMILES [H+]
- O2 (MNXM735438; chebi:15379), O2, charge 0, SMILES O=O
- NADPH (MNXM738702; chebi:57783), C21H26N7O17P3, charge -4, SMILES NC(=O)C1=CN([C@@H]2O[C@H](COP(=O)([O-])OP(=O)([O-])OC[C@H]3O[C@@H](N4C=NC5=C4N=CN=C5N)[C@H](OP(=O)([O-])[O-])[C@@H]3O)[C@@H](O)[C@H]2O)C=CC1
- 16-hydroxyhexadecanoate (MNXM2459; chebi:55329), C16H31O3, charge -1, SMILES O=C([O-])CCCCCCCCCCCCCCCO
- NADP(+) (MNXM5; chebi:58349), C21H25N7O17P3, charge -3, SMILES NC(=O)C1=CC=C[N+]([C@@H]2O[C@H](COP(=O)([O-])OP(=O)([O-])OC[C@H]3O[C@@H](N4C=NC5=C4N=CN=C5N)[C@H](OP(=O)([O-])[O-])[C@@H]3O)[C@@H](O)[C@H]2O)=C1
- H2O (WATER; mnx:WATER), H2O, charge 0, SMILES [H]O[H]

The same reaction in each source database:
- BiGG: H2O H2O + Nicotinamide adenine dinucleotide phosphate + Omega hydroxy hexadecanoate (n-C16:0) = H+ + Hexadecanoate (n-C16:0) + Nicotinamide adenine dinucleotide phosphate - reduced + O2 O2
- BiGG: H2O H2O + Nicotinamide adenine dinucleotide phosphate + Omega hydroxy hexadecanoate (n-C16:0) = Hexadecanoate (n-C16:0) + Nicotinamide adenine dinucleotide phosphate - reduced + O2 O2
- BiGG: H2O H2O + Nicotinamide adenine dinucleotide phosphate + Omega hydroxy hexadecanoate (n-C16:0) = Nicotinamide adenine dinucleotide phosphate - reduced + O2 O2 + Hexadecanoate (n-C16:0)
- ModelSEED: NADPH + O2 + H+ + Palmitate = H2O + NADP + 16-Hydroxypalmitate
- VMH: O2 + Nicotinamide adenine dinucleotide phosphate - reduced + Hexadecanoate (n-C16:0) => Water + Nicotinamide adenine dinucleotide phosphate + 16-Hydroxy hexadecanoic acid

Names: Fatty acid omega-hydroxylase; Fatty Acid Omega-Hydroxylase; Fatty Acid Omega Oxidation (C16->W-Ohc16), Endoplasmatic Reticulum; Hexadecanoic acid:fatty acid omega-hydroxylase; R09451; RXN-1061.v; RXN-1061.r
EC numbers: 1.14.-.-; 1.14.13.-; 1.14.13.cs
Source identifiers: BiGG FAH3, BiGG FAH3_1, BiGG FAOXC16OHC16r, ModelSEED rxn16289, ModelSEED rxn20968, ModelSEED rxn37696, VMH FAH3, VMH FAOXC16OHC16r
MetaNetX MNXR99233
